Mannose
organism not stated, Comparative Toxicogenomics Database, MeSH D008358

Effects on cell and tissue processes:
- [Mannose co-treated with TNF protein] results in increased lipid catabolic process, in 3T3-L1 Cells (PMID 14693700)
